Caption: Biosynthetic pathway for studied bisretinoids. POS, photoreceptor outer segment; RPE, retinal pigment epithelium. The pathway is comprised of pyridinium bisretinoids A2E (I), A2GPE (2), a dihydropyridinium bisretinoid A2DHPE (4) and 2 cyclohexadiene bisretinoids atRALdi and atRALdi-E along with monofuran-A2E (4). Compounds 1 to 4 were analysed in this study. Abbreviations: A2E, N-retinylidene-N-retinylethanolamine; A2GPE, A2-glycerophosphoethanolamine; A2DHPE, dihydropyridine phosphatidyl ethanolamine; atRALdi, all trans retinal dimer; atRALdi-E, all trans retinal dimer ethanolamine; PE, phosphatidylethanolamine, MW, molecular weight in g/mol; PLD, phospholipase D. (References: Fishkin et al., 2005; Jang et al., 2005; Sparrow et al., 2012; Ueda et al., 2016; Yamamoto et al., 2011; Parish et al., 1998;Wu et al., 2009; Wu et al., 2013).
Paper: Retinal Pigment Epithelium in Human Donor Eyes Contains Higher Levels of Bisretinoids Including A2E in Periphery than Macula. Ankita Kotnala, et al. Invest Ophthalmol Vis Sci. 2022 Jun;63(6):6. PMC9187938, F1
Pathway figure: Retinal Pigment Epithelium in Human Donor Eyes Contains Higher Levels of Bisretinoids Including A2E in Periphery than Macula
